Organism: Homo sapiens

Steps, following the curated links (steps without a link are placed after those that make their inputs):

Step 1. PTPN1 binds PTK6
Equation: PTPN1 + p-Y342-PTK6 -> p-Y342-BRK:PTP1B
Takes place in: cytosol
PTPN1 (PTP1B) binds PTK6 (BRK) phosphorylated on tyrosine residue Y342 (Fan et al. 2013).
Where:
  p-Y342-PTK6: with O4'-phospho-L-tyrosine at 342
  p-Y342-BRK:PTP1B = complex of PTPN1, p-Y342-PTK6
PMID: 23814047
Follows, from another pathway: ERBB2 promotes PTK6 autophosphorylation
Followed by: step 2

Step 2. PTPN1 dephosphorylates PTK6
Equation: p-Y342-BRK:PTP1B + H2O -> PTK6 + PTPN1 + Pi
Takes place in: cytosol
Catalysed by: p-Y342-BRK:PTP1B, protein tyrosine phosphatase activity (active unit: PTPN1) (EC 3.1.3.48)
Protein tyrosine phosphatase PTPN1 (PTP1B) dephosphorylates tyrosine residue Y342 of PTK6 (BRK), resulting in PTK6 inactivation (Fan et al. 2013).
PMID: 23814047

Step 3. SRMS phosphorylates PTK6
Equation: p-Y342-PTK6 + ATP -> ADP + p-Y342,Y447-PTK6
Takes place in: cytosol
Catalysed by: SRMS, protein tyrosine kinase activity (EC 2.7.10.2)
Protein tyrosine kinase SRMS phosphorylates PTK6 (BRK) on a C-terminal tyrosine residue Y447, resulting in the inhibition of PTK6 kinase activity. In vitro, SRMS can phosphorylate PTK6 at Y447 in the absence of PTK6 autophosphorylation at Y342. It is not known if SRMS directly binds to PTK6 (Fan et al. 2015).
Where:
  p-Y342,Y447-PTK6: with O4'-phospho-L-tyrosine at 342, O4'-phospho-L-tyrosine at 447
PMID: 25897081

Participating genes (3): PTK6, PTPN1, SRMS

These steps make up the pathway: PTK6 Down-Regulation
Reactome R-HSA-8849472; GO: negative regulation of signal transduction (GO:0009968)

Parent pathway: Signaling by PTK6

The kinase activity of PTK6 is negatively regulated by both PTPN1 phosphatase (Fan et al. 2013), which dephosphorylates tyrosine Y342 of PTK6, and SRMS kinase (Fan et al. 2015), which phosphorylates PTK6 on tyrosine residue Y447.
PMID: 25897081, 23814047